Pathway figure: Role of the NFKB pathway in the miR-155/SOCS1 axis in the immune system
Paper: Role of miR-155 in immune regulation and its relevance in oral lichen planus. Yan Tao, et al. Exp Ther Med. 2019 Jan;17(1):575-586. PMC6307429, F3
Text mining of the figure suggests these Homo sapiens genes: TLR4, TRAF6, MYD88, TOLLIP, TAB2, SOCS1
Text mining of the figure suggests these Mus musculus genes: Tlr4, ag, Traf6, Myd88, Tollip, Tab2, Socs1

Caption: Role of the NF-κB pathway in the miR-155/SOCS1 axis in the immune system. Exposure of cells to lipopolysaccharide or inflammatory cytokines, including TNF or IL-1, as well as the recognition of bacterial and viral products by Toll-like receptors on immune cells, results in NF-κB induction. The interactions between T-cell receptors and CD28 receptors with their ligands, MHC class II, and the co-stimulatory molecules CD80 and CD86 on the surface of antigen-presenting cells, trigger the NF-κB pathway in T-cells. NF-κB becomes activated and translocates to the nucleus, where it induces the expression of its target genes. This pathway may induce M1 macrophage polarization. In T-cells, it may lead to the expression of NF-κB-dependent genes, including IL-2, IL-2R and interferon, which are required for T-cell activation and proliferation. SOCS1 may regulate NF-κB signaling by binding to the p65 subunit of NF-κB, the TLR adaptor molecule TIRAP, as well as IRAK. miR-155 targets SOCS1 and inhibits its expression, therefore indirectly promoting the NF-κB pathway. Ag, antigen; TCR-CD, T cell receptor CD; NF, nuclear factor; IκB, inhibitor of NF-κB; TLR, Toll-like receptor; miR, microRNA; SOCs, suppressor of cytokine signaling; MHC, major histocompatibility complex; IL, interleukin; IL-2R, IL-2 receptor; TIRAP, TIR domain-containing adaptor protein; IRAK, IL-1R-associated kinase 1; TOLLIP, Toll-interacting protein; MyD88, innate immune signal transduction adaptor; TRAG6, TNF receptor-associated factor 6; TNF, tumor necrosis factor; TAB2, TAK1-binding protein 2; TAK1, transforming growth factor-β-activated kinase 1; IKK, IκB kinase.
